EC 6.3.5.1: NAD+ synthase (glutamine-hydrolysing) (BRENDA) (part 2 of 2)
Reaction: ATP + deamido-NAD+ + L-glutamine + H2O = AMP + diphosphate + NAD+ + L-glutamate

Protein in Acinetobacter baumannii: B0V8W9 [Sorci 2010]
Substrates and products in Acinetobacter baumannii: ATP + deamido-NAD+ + L-Gln -> AMP + diphosphate + NAD+ + L-Glu [Sorci 2010]; ATP + deamido-NAD+ + NH3 + H2O -> AMP + diphosphate + NAD+ [Sorci 2010]; ATP + deamido-NMN + L-Gln -> AMP + diphosphate + NMN + L-Glu (poor substrate) [Sorci 2010]
KM in Acinetobacter baumannii: 0.017 mM for deamido-NAD+ (pH 7.5, 30°C) [Sorci 2010]; 4.3 mM for deamido-NMN (pH 7.5, 30°C) [Sorci 2010]
kcat in Acinetobacter baumannii: 0.0032 s-1 for deamido-NMN (pH 7.5, 30°C) [Sorci 2010]; 0.57 s-1 for deamido-NAD+ (pH 7.5, 30°C) [Sorci 2010]
kcat/KM in Acinetobacter baumannii: 0.00074 mM-1 s-1 for deamido-NMN (pH 7.5, 30°C) [Sorci 2010]; 34 mM-1 s-1 for deamido-NAD+ (pH 7.5, 30°C) [Sorci 2010]
Function in Acinetobacter baumannii: malfunction (nadE is dispensable when the nondeamidating salvage pathway functions as the only route of NAD biogenesis) [Sorci 2010]; metabolism (due to the presence of an additional glutamine transferase domain, abNadE can efficiently utilize l-glutamine (as well as ammonia) for the amidation of NAD precursor) [Sorci 2010]; physiological function (nadE, encoding glutamine-dependent NAD synthetase, is dispensable when the nondeamidating salvage pathway of nicotinamide salvage/recycling functions as the only route of NAD biogenesis) [Sorci 2010]
pH optimum in Acinetobacter baumannii: 7.5 (assay at) [Sorci 2010]
Temperature optimum in Acinetobacter baumannii: 30 °C (assay at) [Sorci 2010]
Cloning in Acinetobacter baumannii: expressed in Escherichia coli as a His-tagged fusion protein [Sorci 2010]
Purification in Acinetobacter baumannii: using Ni-NTA chromatography [Sorci 2010]
Names used in Acinetobacter baumannii: abNadE (enzyme possesses an additional glutamine transferase domain) [Sorci 2010]

Protein in Nicotiana tabacum: studied in [Wagner 1985]
Substrates and products in Nicotiana tabacum: ATP + deamido-NAD+ + Asn -> AMP + diphosphate + NAD+ + Asp [Wagner 1985]; ATP + deamido-NAD+ + L-Gln -> AMP + diphosphate + NAD+ + L-Glu [Wagner 1985]; no activity with NH4+ as nitrogen donor at 3 mM NH4+ [Wagner 1985]
Metals and ions in Nicotiana tabacum: Mg2+ (required) [Wagner 1985]
Inhibitors (-) in Nicotiana tabacum: Mg2+ (in excess of ATP) [Wagner 1985]
KM in Nicotiana tabacum: 0.083 mM for deamido-NAD+ [Wagner 1985]; 0.18 mM for ATP [Wagner 1985]; 2 mM for Gln [Wagner 1985]
Source tissue in Nicotiana tabacum: callus [Wagner 1985]; root [Wagner 1985]

Protein in Rattus norvegicus: studied in [Shibata 1986]
Substrates and products in Rattus norvegicus: ATP + deamido-NAD+ + L-Gln -> AMP + diphosphate + NAD+ + L-Glu [Shibata 1986]
Source tissue in Rattus norvegicus: heart [Shibata 1986]; kidney [Shibata 1986]; pancreas (traces) [Shibata 1986]; small intestine (traces) [Shibata 1986]; spleen [Shibata 1986]; testis (traces) [Shibata 1986]

Protein in Chlamydomonas reinhardtii: CHLRE_10g435250v5 (C4PG67) [Lin 2010]
Function in Chlamydomonas reinhardtii: malfunction (a homolog of the human SIRT6-like gene, SRT2, is upregulated in the NAD+ synthase mutant, which shows a longer vegetative life span than wild-type cells) [Lin 2010]
Variants in Chlamydomonas reinhardtii: S740I (Chlamydomonas cells bearing a NAD+ synthase mutation have a defective NAD+ de novo synthesis pathway. Mutant cells show longer vegitative life span than wild-type cells. Up-regulation of a sirtuin gene is linked to the extended life span in the mutant strain) [Lin 2010]; S740I (mutant fails to grow on Sager and Granick rich medium without nicotinamide or Sager and Garnick medium supplemented with 3-acetylpyridine. Mutants grows well on media supplied with either nicotinamide or NMN. Addition of nicotinic acid shows very weak rescue of the nic- mutant phenotype. Addition of 3-hydroxyanthranilate cannot rescue the growth defect. Sirtuin SRT2 levels are 2- to 2.5fold increased in the mutant with concomitant increase in reproductive capactiy) [Lin 2010]
Names used in Chlamydomonas reinhardtii: NAD+ synthase [Lin 2010]; nic13 [Lin 2010]

Protein in Nicotiana sylvestris: studied in [Hager 2010]
Source tissue in Nicotiana sylvestris: leaf (wild-type Nicotiana sylvestris and the CMSII mutant that lacks respiratory complex I show different NADS mRNA expression pattern) [Hager 2010]
Names used in Nicotiana sylvestris: NADS [Hager 2010]

Protein in Herbaspirillum seropedicae SmR1: nadE (D8IS59) [Laskoski 2016]
Natural substrates and products in Herbaspirillum seropedicae SmR1: ATP + deamido-NAD+ + L-glutamine + H2O -> AMP + diphosphate + NAD+ + L-glutamate [Laskoski 2016]
Substrates and products in Herbaspirillum seropedicae SmR1: enzyme NadE1 uses glutamine as a preferential nitrogen donor, poor activity with NH3 [Laskoski 2016]

Protein in Mycobacterium tuberculosis H37Rv: nadE (P9WJJ3) (gene nadE) [Chuenchor 2012]
Natural substrates and products in Mycobacterium tuberculosis H37Rv: ATP + deamido-NAD+ + L-glutamine + H2O -> AMP + diphosphate + NAD+ + L-glutamate [Chuenchor 2012]

References:
[Wagner 1985] Wagner, R.; Wagner, K.G. The pyridine-nucleotide cycle in tobacco. Enzyme activities for the de-novo synthesis of NAD (1985), Planta, 165, 532-537.
[Shibata 1986] Shibata, K.; Hayakawa, T.; Iwai, K. Tissue distribution of the enzymes concerned with the biosynthesis of NAD in rats (1986), Agric. Biol. Chem., 50, 3037-3041.
[Sorci 2010] Sorci, L.; Blaby, I.; De Ingeniis, J.; Gerdes, S.; Raffaelli, N.; de Crecy Lagard, V.; Osterman, A. Genomics-driven reconstruction of acinetobacter NAD metabolism: insights for antibacterial target selection (2010), J. Biol. Chem., 285, 39490-39499.
[Hager 2010] Hager, J.; Pellny, T.K.; Mauve, C.; Lelarge-Trouverie, C.; De Paepe, R.; Foyer, C.H.; Noctor, G. Conditional modulation of NAD levels and metabolite profiles in Nicotiana sylvestris by mitochondrial electron transport and carbon/nitrogen supply (2010), Planta, 231, 1145-1157.
[Lin 2010] Lin, H.; Kwan, A.L.; Dutcher, S.K. Synthesizing and salvaging NAD: lessons learned from Chlamydomonas reinhardtii (2010), PLoS Genet., 6, e1001105.
[Chuenchor 2012] Chuenchor, W.; Doukov, T.I.; Resto, M.; Chang, A.; Gerratana, B. Regulation of the intersubunit ammonia tunnel in Mycobacterium tuberculosis glutamine-dependent NAD+ synthetase (2012), Biochem. J., 443, 417-426.
[Laskoski 2016] Laskoski, K.; Santos, A.R.; Bonatto, A.C.; Pedrosa, F.O.; Souza, E.M.; Huergo, L.F. In vitro characterization of the NAD+ synthetase NadE1 from Herbaspirillum seropedicae (2016), Arch. Microbiol., 198, 307-313 .